# formate dehydrogenase (NAD+, ferredoxin) subunit A
KEGG ortholog K22338
Symbol: hylA
EC: 1.17.1.11

## Functional classification
  KEGG Orthology (KO) > Not Included in Pathway or Brite > Unclassified: metabolism > Enzymes with EC numbers
  Enzymes > 1. Oxidoreductases > 1.17  Acting on CH or CH2 groups > 1.17.1  With NAD+ or NADP+ as acceptor > 1.17.1.11  formate dehydrogenase (NAD+, ferredoxin)

## Cross-references
  COG: COG1034

## References
  Wang S et al. Clostridium acidurici electron-bifurcating formate dehydrogenase. Appl Environ Microbiol 79:6176-9 (2013) doi:10.1128/AEM.02015-13
